Reaction: NADH (MNXM10) + (R)-(+)-citronellal (MNXM5387) = (S)-linalool (MNXM1106990) + NAD(+) (MNXM8)
Not balanced or not checked.

The same reaction in each source database:
- ModelSEED: NAD + H+ + (+)-Linalool = NADH + (R)-(+)-Citronellal

Names: alcohol dehydrogenase [NAD(P)+]; ALCOHOL-DEHYDROGENASE-NADP+-RXN.c.metaexp.CPD-12885_CPD-8997_NAD_NADH; alcohol dehydrogenase [NAD(P)]; alcohol:NAD(P)+ oxidoreductase; aldehyde reductase (NADPH/NADH); retinal reductase; alcohol dehydrogenase [NAD(P)(+)]
EC numbers: 1.1.1.71 (alcohol dehydrogenase [NAD(P)(+)])
Source identifiers: ModelSEED rxn35976
MetaNetX MNXR181311
